References for The MdmD Complementing Protein 1 (Mcp1) Family (TC 9.B.178)

Tan, T., C. Ozbalci, B. Brügger, D. Rapaport, and K.S. Dimmer. (2013). Mcp1 and Mcp2, two novel proteins involved in mitochondrial lipid homeostasis. J Cell Sci 126: 3563-3574.